An enzyme

Reaction:
  UDP-glucose + an isoflavone = UDP + an isoflavone 7-O-beta-D-glucoside

Reactions in KEGG:
  UDP-glucose + Genistein <=> UDP + Genistin (R02932)
  Biochanin A + UDP-glucose <=> Biochanin A-beta-D-glucoside + UDP (R06795)
  UDP-glucose + Isoflavone <=> UDP + Isoflavone 7-O-beta-D-glucoside (R07332)
  Glycitein + UDP-glucose <=> Glycitin + UDP (R07718)
  Daidzein + UDP-glucose <=> Daidzin + UDP (R07720)
  Formononetin + UDP-glucose <=> Ononin + UDP (R07729)
  Medicarpin + UDP-glucose <=> (-)-Medicocarpin + UDP (R07740)
  (-)-Maackiain + UDP-glucose <=> Trifolirhizin + UDP (R07753)

Substrates:
  UDP-glucose; isoflavone

Products:
  UDP; isoflavone 7-O-beta-D-glucoside

Pathways:
  Isoflavonoid biosynthesis (map00943)
  Metabolic pathways (map01100)
  Biosynthesis of secondary metabolites (map01110)

The enzyme described above: isoflavone 7-O-glucosyltransferase
EC 2.4.1.170
Class: Transferases > Glycosyltransferases > Hexosyltransferases
Systematic name: UDP-glucose:isoflavone 7-O-beta-D-glucosyltransferase
Also called: uridine diphosphoglucose-isoflavone 7-O-glucosyltransferase; UDPglucose-favonoid 7-O-glucosyltransferase; UDPglucose:isoflavone 7-O-glucosyltransferase

Comment:
  The 4'-methoxy isoflavones biochanin A and formononetin and, more slowly, the 4'-hydroxyisoflavones genistein and daidzein, can act as acceptors. The enzyme does not act on isoflavanones, flavones, flavanones, flavanols or coumarins.

Orthologs:
  isoflavone 7-O-glucosyltransferase (IF7GT, K13263)

History:
  EC 2.4.1.170 created 1989

References:
  Koster J and Barz W. UDP-glucose:isoflavone 7-O-glucosyltransferase from roots of chick pea (Cicer arietinum L.). Arch Biochem Biophys 212:98-104 (1981) PMID:6458246
